ent-kaur-19-al-17-oate (cpd23924) in ModelSEED biochemistry

formula C20H29O3, charge -1, mass 318.0; SMILES C[C@@]12CCC[C@@](C)(C=O)C1CC[C@]13CC(C(=O)[O-])[C@H](CCC12)C3; InChIKey KVKFKHMIIMGSRS-OAATZGEPSA-M

Synonyms: ent-kaur-19-al-17-oic acid; kauralexin A3

MetaCyc CPD-13541

Formed in:
- NADPH + O2 + ent-kauran-17-oate => H2O + NADP + H+ + ent-kaur-19-al-17-oate (rxn23032, EC 1.14.13.-)
- O2 + ent-kauran-17-oate => H2O + ent-kaur-19-al-17-oate (rxn45842)
Consumed in:
- NADPH + O2 + ent-kaur-19-al-17-oate => H2O + NADP + ent-kauran-17,19-dioate (rxn23033, EC 1.14.13.-)